A compound

Properties:
* Formula: C12H16O4
* Exact mass: 224.1049
* Mol weight: 224.25

Reactions:
* Geranyl diphosphate + this compound <=> Diphosphate + Cannabigerolate (R10176, EC 2.5.1.102)
* 3,5,7-Trioxododecanoyl-CoA <=> CoA + this compound (R10278, EC 4.4.1.26)

Pathways:
* Biosynthesis of various plant secondary metabolites (map00999)
* Metabolic pathways (map01100)
* Biosynthesis of secondary metabolites (map01110)

Modules:
* Cannabidiol biosynthesis, malonyl-CoA => cannabidiol/dronabinol (M00894)

Classification:
* Lipids > PK  Polyketides > PK15 Phenolic lipids > PK1504 Anacardic acids and derivatives

This compound is 2,4-Dihydroxy-6-pentylbenzoate.
KEGG compound C20417
Also called: Olivetolic acid

Cross-references:
* CAS: 491-72-5
* PubChem: 163312154
* PDB-CCD: 4MX[PDBj]
